An enzyme

The enzyme described above: Transferred to 3.4.24.21
EC 3.4.99.6
Class: Hydrolases > Acting on peptide bonds (peptidases) > Endopeptidases of unknown catalytic mechanism (sub-subclass is currently empty)

[Comment]
- Transferred entry: crayfish low-molecular-weight proteinase. Now EC 3.4.24.21, astacin

[History]
- EC 3.4.99.6 created 1972, deleted 1992
